starch degradation locus of Bifidobacterium animalis subsp. lactis (PUL0276)
============================================================

Experimentally studied polysaccharide utilization locus (dbCAN-PUL).
Substrate: starch
Direction: degradation
Organism: Bifidobacterium animalis subsp. lactis
Genome: CP001515.1, 1884284-1897997
Loci: balac_1593-balac_1601
Evidence: RT-qPCR
PMID: 23663691
CAZyme families: GH13_31,GH36
Paper: Transcriptional analysis of oligosaccharide utilization by Bifidobacterium lactis Bl-04. 23663691, BMC Genomics. 2013 May 10;14:312. doi: 10.1186/1471-2164-14-312.

BACKGROUND: Probiotic bifidobacteria in combination with prebiotic carbohydrates have documented positive effects on human health regarding gastrointestinal disorders and improved immunity, however the selective routes of uptake remain unknown for most candidate prebiotics. The differential transcriptomes of Bifidobacterium animalis subsp. lactis Bl-04, induced by 11 potential prebiotic oligosaccharides were analyzed to identify the genetic loci involved in the uptake and catabolism of alpha- and beta-linked hexoses, and beta-xylosides. RESULTS: The overall transcriptome was modulated dependent on the type of glycoside (galactosides, glucosides or xylosides) utilized. Carbohydrate transporters of the major facilitator superfamily (induced by gentiobiose and beta-galacto-oligosaccharides (GOS)) and ATP-binding cassette (ABC) transporters (upregulated by cellobiose, GOS, isomaltose, maltotriose, melibiose, panose, raffinose, stachyose, xylobiose and beta-xylo-oligosaccharides) were differentially upregulated, together with glycoside hydrolases from families 1, 2, 13, 36, 42, 43 and 77. Sequence analysis of the identified solute-binding proteins that determine the specificity of ABC transporters revealed similarities in the breadth and selectivity of prebiotic utilization by bifidobacteria. CONCLUSION: This study identified the differential gene expression for utilization of potential prebiotics highlighting the extensive capabilities of Bifidobacterium lactis Bl-04 to utilize oligosaccharides. Results provide insights into the ability of this probiotic microbe to utilize indigestible carbohydrates in the human gastrointestinal tract.

Genes in order:

Balac_1593, 1-1836 (-): CAZyme, GH13_31
Balac_1594, 1915-2043 (-): hypothetical protein
Balac_1595, 2637-3593 (+): hypothetical protein
Balac_1596, 4034-5644 (-): CAZyme, GH36
Balac_1597, 6879-7784 (-): transporter, TC 3.A.1.1.28
Balac_1598, 7789-8781 (-): transporter, TC 3.A.1.1.28
Balac_1599, 8815-10128 (-): transporter, TC 3.A.1.1.3
Balac_1600, 10259-11467 (+): NagC-type Transcriptional regulator
Balac_1601, 11492-13714 (-): CAZyme, GH36